Pathway: Glycolipid biosynthesis
Organism: Borreliella burgdorferi (strain ATCC 35210 / DSM 4680 / CIP 102532 / B31) (Borrelia burgdorferi)

Class: Glycolipid biosynthesis

Member: Cholesterol galactosyltransferase, gene BB_0572, UniProt O51519, EC 2.4.1.-
  cholesterol + UDP-alpha-D-galactose => cholesteryl 3-beta-D-galactoside + UDP + H(+) [RHEA:77955] PMID:34061884
  Function: Galactosyltransferase involved in the synthesis of cholesterol glycolipids, which are formed by the use of host-derived cholesterol and have been shown to be immunogenic, and possibly contribute to Lyme disease pathogenesis (PubMed:34061884). Catalyzes the formation of cholesteryl beta-D-galactopyranoside (CGal) from cholesterol and UDP-alpha-D-galactose (PubMed:34061884). Cannot use GDP-mannose (PubMed:34061884).
  Evidence for the pathway: experimental (PMID:34061884)
